Relations of Homo sapiens ADAR in PhosphoSitePlus, through Pathway Commons

ADAR has its phosphorylation controlled by AKT1 [PMID 31095429]; AKT2 [PMID 31095429]; AKT3 [PMID 31095429].